Regulon: KdpR regulon
Species: Desulfovibrio vulgaris Hildenborough
Database: RegPrecise 3
Biological process: Potassium homeostasis
Effector: KdpS, sensor histidine kinase
Regulator family: Fis
Regulator locus tag: DVU3334
Regulog: KdpR - Desulfovibrionales
Regulator type: Transcription factor
Regulation mode: activator
Size: 7 genes in 1 operons
Method: comparative genomics reconstruction; positions are relative to the first gene's start codon

Regulated operons:
- kdpF-kdpA-kdpB-kdpC-kdpD-kdpS-kdpR. Sites: GTTACATTTTGTAAC at -148 (score 4.9); CTTTCATTTTGATAC at -127 (score 4.5). Genes: kdpF (DVU3339.1): K+-transporting ATPase, F subunit; kdpA (DVU3339): Potassium-transporting ATPase A chain (EC 3.6.3.12) (TC 3.A.3.7.1); kdpB (DVU3338): Potassium-transporting ATPase B chain (EC 3.6.3.12) (TC 3.A.3.7.1); kdpC (DVU3337): Potassium-transporting ATPase C chain (EC 3.6.3.12) (TC 3.A.3.7.1); kdpD (DVU3336): Osmosensitive K+ channel histidine kinase KdpD (EC 2.7.3.-); kdpS (DVU3335): PAS/PAC sensor signal transduction histidine kinase; kdpR (DVU3334): two component, sigma54 specific, transcriptional regulator, Fis family.
